an N-acyl-(4R)-4-hydroxysphinganine + a 1,2-diacyl-sn-glycero-3-phosphoethanolamine = an N-acyl-(4R)-4-hydroxysphinganine-1-phosphoethanolamine + a 1,2-diacyl-sn-glycerol
Rhea reaction RHEA:42148

Participants:
- an N-acyl-(4R)-4-hydroxysphinganine [N-acylphytosphingosine]: CHEBI:31998; formula C19H38NO4R, charge 0; SMILES *C(=O)N[C@@H](CO)[C@H](O)[C@H](O)CCCCCCCCCCCCCC
- a 1,2-diacyl-sn-glycero-3-phosphoethanolamine [1,2-diacyl-sn-glycero-3-phosphoethanolamine zwitterion]: CHEBI:64612; formula C7H12NO8PR2, charge 0; SMILES [1*]C(=O)OC[C@H](COP(=O)([O-])OCC[NH3+])OC([2*])=O
- an N-acyl-(4R)-4-hydroxysphinganine-1-phosphoethanolamine [N-acylphytosphingosine-1-phosphoethanolamine zwitterion]: CHEBI:78657; formula C21H44N2O7PR, charge 0; SMILES *C(=O)N[C@@H](COP(=O)([O-])OCC[NH3+])[C@H](O)[C@H](O)CCCCCCCCCCCCCC
- a 1,2-diacyl-sn-glycerol [1,2-diacyl-sn-glycerol]: CHEBI:17815; formula C5H6O5R2, charge 0; SMILES [1*]C(=O)OC[C@H](CO)OC([2*])=O
Reaction SMILES (left to right): *C(=O)N[C@@H](CO)[C@H](O)[C@H](O)CCCCCCCCCCCCCC.[1*]C(=O)OC[C@H](COP(=O)([O-])OCC[NH3+])OC([2*])=O>>*C(=O)N[C@@H](COP(=O)([O-])OCC[NH3+])[C@H](O)[C@H](O)CCCCCCCCCCCCCC.[1*]C(=O)OC[C@H](CO)OC([2*])=O
Status: approved, chemically balanced.
General form of 1 reaction(s):
- N-hexadecanoyl-(4R)-hydroxysphinganine + a 1,2-diacyl-sn-glycero-3-phosphoethanolamine = N-hexadecanoyl-(4R)-hydroxysphinganine-1-phosphoethanolamine + a 1,2-diacyl-sn-glycerol (RHEA:42144)

Enzymes curated in Swiss-Prot (7 proteins, 5 organisms):
- Drosophila melanogaster (Fruit fly): SMSr, Ceramide phosphoethanolamine synthase (Q9VS60; physiological direction left-to-right; experimental; PMID:19506037)
- Homo sapiens (Human): SGMS2, Phosphatidylcholine:ceramide cholinephosphotransferase 2 (Q8NHU3; physiological direction left-to-right; experimental; PMID:19454763, PMID:14685263); SAMD8, Sphingomyelin synthase-related protein 1 (Q96LT4; physiological direction left-to-right; experimental; PMID:19506037)
- Macaca fascicularis (Crab-eating macaque) (Cynomolgus monkey): SGMS2, Phosphatidylcholine:ceramide cholinephosphotransferase 2 (Q4R763; physiological direction left-to-right; by similarity)
- Mus musculus (Mouse): Sgms2, Phosphatidylcholine:ceramide cholinephosphotransferase 2 (Q9D4B1; physiological direction left-to-right; by similarity); Samd8, Sphingomyelin synthase-related protein 1 (Q9DA37; physiological direction left-to-right; by similarity)
- Rattus norvegicus (Rat): Sgms2, Phosphatidylcholine:ceramide cholinephosphotransferase 2 (Q4JM44; physiological direction left-to-right; by similarity)

Literature: PMID:19454763
